Amisulpride
Homo sapiens, Comparative Toxicogenomics Database, MeSH D000077582

Amisulpride results in decreased activity of protein:
- ACHE (PMID 33844597)

Amisulpride results in increased expression of protein:
- PRL (PMID 18063941)

Amisulpride results in increased secretion of protein:
- PRL (PMID 14966260)

Amisulpride results in decreased expression of mRNA:
- VIPR2 (PMID 27900577)
